Htr1f
Organism: Mus musculus
Protein name: 5-hydroxytryptamine receptor 1F

Ligands in cell-cell communication lists:
1. Tph1 (Tryptophan 5-hydroxylase 1): listed by Cain 2020, LIANA mouse consensus, NicheNet v1, OmniPath ligrecextra; stimulation; PMID 32196115, 10953292
2. 5-HT-DOPA (made or released through Ddc): listed by CellChatDB v2; SerotoninDopamin signalling; non-protein signaling
3. 5HT (made or released through Tph1+Tph2+Ddc+Slc18a1+Slc18a2): listed by NeuronChatDB; Neurotransmitter
4. Agt (Angiotensinogen): listed by NicheNet v1; predicted
5. Anxa1 (Annexin A1): listed by NicheNet v1; predicted
6. Apln (Apelin): listed by NicheNet v1; predicted
7. App (Amyloid-beta precursor protein): listed by NicheNet v1; predicted
8. C3 (Complement C3): listed by NicheNet v1; predicted
9. Ccl19 (C-C motif chemokine 19): listed by NicheNet v1; predicted
10. Ccl20 (C-C motif chemokine 20): listed by NicheNet v1; predicted
11. Ccl21a (C-C motif chemokine 21a): listed by NicheNet v1; predicted
12. Ccl25 (C-C motif chemokine 25): listed by NicheNet v1; predicted
13. Ccl28 (C-C motif chemokine 28): listed by NicheNet v1; predicted
14. Ccl5 (C-C motif chemokine 5): listed by NicheNet v1; predicted
15. Cort (Cortistatin): listed by NicheNet v1; predicted
16. Cxcl1 (Growth-regulated alpha protein): listed by NicheNet v1; predicted
17. Cxcl10 (C-X-C motif chemokine 10): listed by NicheNet v1; predicted
18. Cxcl11 (C-X-C motif chemokine 11): listed by NicheNet v1; predicted
19. Cxcl12 (Stromal cell-derived factor 1): listed by NicheNet v1; predicted
20. Cxcl13 (C-X-C motif chemokine 13): listed by NicheNet v1; predicted
21. Cxcl16 (C-X-C motif chemokine 16): listed by NicheNet v1; predicted
22. Cxcl2 (C-X-C motif chemokine 2): listed by NicheNet v1; predicted
23. Cxcl5 (C-X-C motif chemokine 5): listed by NicheNet v1; predicted
24. Cxcl9 (C-X-C motif chemokine 9): listed by NicheNet v1; predicted
25. Gal (Galanin peptides): listed by NicheNet v1; predicted
26. Gm13306: listed by NicheNet v1; predicted
27. Hc: listed by NicheNet v1; predicted
28. Hebp1 (Heme-binding protein 1): listed by NicheNet v1; predicted
29. Insl5 (Insulin-like peptide INSL5): listed by NicheNet v1; predicted
30. Kng1 (Kininogen-1): listed by NicheNet v1; predicted
31. Nms (Neuromedin-S): listed by NicheNet v1; predicted
32. Nmu (Neuromedin-U): listed by NicheNet v1; predicted
33. Npb (Neuropeptide B): listed by NicheNet v1; predicted
34. Npw: listed by NicheNet v1; predicted
35. Npy (Pro-neuropeptide Y): listed by NicheNet v1; predicted
36. Pdyn (Proenkephalin-B): listed by NicheNet v1; predicted
37. Penk (Proenkephalin-A): listed by NicheNet v1; predicted
38. Pf4 (Platelet factor 4): listed by NicheNet v1; predicted
39. Pmch (Pro-MCH): listed by NicheNet v1; predicted
40. Pnoc (Prepronociceptin): listed by NicheNet v1; predicted
41. Pomc (Pro-opiomelanocortin): listed by NicheNet v1; predicted
42. Ppbp: listed by NicheNet v1; predicted
43. Ppy (Pancreatic polypeptide prohormone): listed by NicheNet v1; predicted
44. Pyy (Peptide YY): listed by NicheNet v1; predicted
45. Rln3 (Relaxin-3): listed by NicheNet v1; predicted
46. Saa1 (Serum amyloid A-1 protein): listed by NicheNet v1; predicted
47. Serotonin: listed by MEBOCOST; metabolite receptor
48. Sst (Somatostatin): listed by NicheNet v1; predicted
49. Tph1+Slc18a1: listed by CellChatDB v2; 5-HT signalling; non-protein signaling; PMID 23328530
50. Tph1+Slc18a2: listed by CellChatDB v2; 5-HT signalling; non-protein signaling; PMID 23328530
51. Tph1+Slc6a4: listed by CellChatDB v2; 5-HT signalling; non-protein signaling; PMID 23328530
52. Tph2+Slc18a1: listed by CellChatDB v2; 5-HT signalling; non-protein signaling; PMID 23328530
53. Tph2+Slc18a2: listed by CellChatDB v2; 5-HT signalling; non-protein signaling; PMID 23328530
54. Tph2+Slc6a4: listed by CellChatDB v2; 5-HT signalling; non-protein signaling; PMID 23328530